Automatic matches of the figure's words to Homo sapiens gene names (unchecked): TET1, TET3, TET2, TDG

Caption: The dynamics of TET-mediated cytosine oxidation and its impact on DNA methylation patterns on regulatory elements in vivo. (A) Diagram illustrating the relative abundance of cytosines in the genome with “stable” levels of modifications as well as the small “transient” fractions that undergo rapid turnover and removal by active DNA demethylation processes. The stable levels of genomic 5caC have not been experimentally determined, as they are often under the detection limit. (B) Model illustrating the dual role of TET enzymes. The rate constant of TET enzymes to produce 5hmC from 5mC is fast, whereas the rate constants for further oxidation to 5fC and 5caC are considerably slower. On a majority of TET target sites, 5mC is oxidized and persists as “stable” 5hmC, likely due to low TET residence time (“stalling TET modification”). On a minority of sites, preferably located in open chromatin associated with regulatory elements, 5mC is oxidized iteratively to 5fC and 5caC and results in net DNA demethylation by the TET/TDG/BER pathway (“processive TET modification”). (C) Model illustrating the impact of loss of TET protein function on different regulatory elements. The protection of active and inactive CpG island promoters by the TET proteins is only one of several mechanisms by which they are protected against ectopic DNA methylation. In contrast, distal regulatory elements such as active enhancers are vulnerable to aberrant DNMT activity and become DNA hypermethylated upon loss of TET activity. (PcG) Polycomb group.
Paper: Role of TET enzymes in DNA methylation, development, and cancer. Kasper Dindler Rasmussen, et al. Genes Dev. 2016 Apr 1;30(7):733-750. PMC4826392, Figure 3
Pathway figure: The dynamics of TET-mediated cytosine oxidation and its impact on DNA methylation patterns on regulatory elements in vivo
